MNXR200530: reaction in the MetaNetX namespace

Reaction: L-histidine (MNXM1107769) + anserine (MNXM2639) = carnosine (MNXM726951) + N(pros)-methyl-L-histidine (MNXM739680)
Mass and charge balanced.
Compounds:
- L-histidine (MNXM1107769; chebi:57595), C6H9N3O2, charge 0, SMILES [NH3+][C@@H](CC1=CNC=N1)C(=O)[O-]
- anserine (MNXM2639; chebi:58445), C10H16N4O3, charge 0, SMILES CN1C=NC=C1C[C@H](NC(=O)CC[NH3+])C(=O)[O-]
- carnosine (MNXM726951; chebi:57485), C9H14N4O3, charge 0, SMILES [NH3+]CCC(=O)N[C@@H](CC1=CNC=N1)C(=O)[O-]
- N(pros)-methyl-L-histidine (MNXM739680; chebi:143076), C7H11N3O2, charge 0, SMILES CN1C=NC=C1C[C@H]([NH3+])C(=O)[O-]
EC numbers: 2.6.99

The same reaction in each source database:
- MetaCyc RXN-24088: Npi-methyl-L-histidine + carnosine => anserine + L-histidine
